Erythropoiesis
Organism: Homo sapiens. WikiPathways WP5607.
Classified as: polychromatophilic erythroblast; basophilic erythroblast; erythroid lineage cell; pyrenocyte; reticulocyte; orthochromatic erythroblast; erythrocyte; hematopoietic stem cell; erythroid progenitor cell; proerythroblast

Erythroid lineage cell differentiation transitions from hematopoietic stem cells (HSCs) through successive erythroid progenitors -- burst-forming unit–erythroid (BFU-E), colony-forming unit–erythroid (CFU-E) -- then proerythroblasts (proEB), basophilic erythroblasts (basoEB), polychromatic erythroblasts (polyEB), and orthochromatic erythroblasts (orthoEB), then and ultimately to reticulocytes, pyrenocytes, and mature red blood cells (RBCs). Stage-specific transcription factors (GATA1, GATA2), surface markers (CD34, CD45, CD71, CD235a), the onset of hemoglobin expression, and other factors are also depicted.

Interactions:
- cell -> cell
- GATA1 -| GATA2
- GATA1 stimulates EPOR
- (EPOR, EPO) -| FAS
- (EPOR, EPO) -| FASLG
- FASLG binds FAS

Also drawn, without a connecting line: CD34; GYPA; PTPRC; GDF11; CD79A

Genes and proteins (25): GATA2, GATA1, CD34, TFRC, PTPRC, GYPA, HBB, HBG1, HBE1, HBA2, HBD, HBG2, HBA1, HBZ, FAS, IL3RA, KIT, IL3, KITLG, EPOR, EPO, FASLG, GDF11, TF, CD79A

Diagram labels: Bone marrow or spleen; Blood vessel; Erythroid progenitor cell; Erythroblast; Hematopoietic stem cell; Proerythroblast (ProEB); Polychromatic erythroblast (PolyEB); Reticulocyte (RET); Erythrocyte; Enucleation; Transcription factors; Pyrenocyte; Cell surface markers; a.k.a. TER119, CD235a; Hemoglobin
Notes on components:
- TFRC: "CD71" in source
- PTPRC: "CD45" in source
- GYPA: "CD235a" in source
- TF: "CD71" in source
- CD79A: "IgA" in source
References:
- Vasiloudis NI et al. (2025) Epigenetic Regulation of Erythropoiesis: From Developmental Programs to Therapeutic Targets. Int J Mol Sci. PMID 40650116
- Valent P et al. (2018) Normal and pathological erythropoiesis in adults: from gene regulation to targeted treatment concepts. Haematologica. PMID 30076180
- Huilgol D et al. (2019) Transcription Factors That Govern Development and Disease: An Achilles Heel in Cancer. Genes (Basel). PMID 31614829
- Grzywa TM et al. (2021) The role of CD71(+) erythroid cells in the regulation of the immune response. Pharmacol Ther. PMID 34171326